Participants:
- GTP [GTP(4−)]: CHEBI:37565; formula C10H12N5O14P3, charge -4; SMILES Nc1nc2c(ncn2[C@@H]2O[C@H](COP(=O)([O-])OP(=O)([O-])OP(=O)([O-])[O-])[C@@H](O)[C@H]2O)c(=O)[nH]1
- ATP [ATP(4−)]: CHEBI:30616; formula C10H12N5O13P3, charge -4; SMILES Nc1ncnc2c1ncn2[C@@H]1O[C@H](COP(=O)([O-])OP(=O)([O-])OP(=O)([O-])[O-])[C@@H](O)[C@H]1O
- 3',2'-cGAMP [3',2'-cGAMP(2−)]: CHEBI:177334; formula C20H22N10O13P2, charge -2; SMILES Nc1nc2c(ncn2[C@@H]2O[C@@H]3COP(=O)([O-])O[C@@H]4[C@H](O)[C@@H](COP(=O)([O-])O[C@H]3[C@H]2O)O[C@H]4n2cnc3c(N)ncnc32)c(=O)[nH]1
- 2 x diphosphate [diphosphate(3−)]: CHEBI:33019; formula HO7P2, charge -3; SMILES O=P([O-])([O-])OP(=O)([O-])O
Reaction SMILES (left to right): NC1=NC2=C(N=CN2[C@@H]2O[C@H](COP(=O)([O-])OP(=O)([O-])OP(=O)([O-])[O-])[C@@H](O)[C@H]2O)C(=O)N1.NC1=NC=NC2=C1N=CN2[C@@H]1O[C@H](COP(=O)([O-])OP(=O)([O-])OP(=O)([O-])[O-])[C@@H](O)[C@H]1O>>NC1=NC2=C(/N=C\N2[C@@H]2O[C@@H]3COP(=O)([O-])O[C@@H]4[C@H](O)[C@@H](COP(=O)([O-])O[C@H]3[C@H]2O)O[C@H]4N2/C=N\C3=C2N=CN=C3N)C(=O)N1.O=P([O-])([O-])OP(=O)([O-])O.O=P([O-])([O-])OP(=O)([O-])O
Status: approved, chemically balanced.

Enzymes curated in Swiss-Prot (7 proteins, 6 organisms):
- Drosophila melanogaster (Fruit fly): cGlr1, Cyclic GMP-AMP synthase-like receptor 1 (A1ZA55; physiological direction left-to-right; experimental; PMID:34261127, PMID:34261128); cGlr2, Cyclic GMP-AMP synthase-like receptor 2 (A8DYP7; physiological direction left-to-right; experimental; PMID:34261128)
- Staphylococcus schleiferi: cdnE, Cyclic GMP-AMP synthase CdnE03 (P0DXA6; physiological direction left-to-right; experimental; PMID:37968393)
- Drosophila erecta (Fruit fly): GG20550, Cyclic GMP-AMP synthase-like receptor 1 (B3NQ14; physiological direction left-to-right; by similarity)
- Drosophila eugracilis (Fruit fly): Cyclic GMP-AMP synthase-like receptor (P0DV11; physiological direction left-to-right; by similarity)
- Drosophila simulans (Fruit fly): GD11141, Cyclic GMP-AMP synthase-like receptor 1 (B4QGZ2; physiological direction left-to-right; by similarity)
- Lucilia cuprina (Green bottle fly) (Australian sheep blowfly): Cyclic GMP-AMP synthase-like receptor (P0DV12; physiological direction left-to-right; by similarity)

Literature: PMID:34261127, PMID:34261128

These participants make up RHEA:68344: GTP + ATP = 3',2'-cGAMP + 2 diphosphate
Gene Ontology function: GO:0140700 3',2'-cyclic GMP-AMP synthase activity
Comment: Multi-step reaction: RHEA:68348 and RHEA:68352.
